Compound: 9alpha-Fluoro-11beta,16alpha,17alpha,21-tetrahydroxypregn-4-ene-3,20-dione
KEGG compound C14638
Also called: 9alpha-Fluoro-16alpha-hydroxyhydrocortisone

[Properties]
- Formula: C21H29FO6
- Exact mass: 396.1948
- Mol weight: 396.45

[Cross-references]
- CAS: 337-02-0
- PubChem: 17395638
- ChEBI: 34516
- J-GLOBAL: J193.784G
